UMP catabolic process, rat
Organism: Rattus norvegicus
Type: Gene Ontology causal activity model

Activities:
1. dihydropyrimidinase activity, enabled by Dpys [PMID 8307005]
   input: 5,6-dihydrouracil [PMID 8307005]
   occurs in: cytosol [PMID 8307005]
   part of: UMP catabolic process [PMID 8307005]

Gene products: Dpys